Organism: Homo sapiens
Source: DisGeNet, disease

Members (32):
- ABCG2, AIP, ALOX5, AMACR, APC, ATP1A1, ATP2A3, ATP2B3, BCL2, BCL2L1, CACNA1D, CTNNB1, CYP1B1, GJA1, GJB1, IGF1, KCNJ5, KRAS, MTRR, MUC2, NF1, PRL, PTMA, SELENOP, SLC19A1, SUZ12, TCN2, TP53, TRPM7, TSHR, TXNRD1, VHL

Category: Follicular adenoma